A KEGG ortholog group

Pathways:
  Circadian rhythm (map04710)
  Circadian rhythm - fly (map04711)
  Circadian entrainment (map04713)
  Transcriptional misregulation in cancer (map05202)
  Acute myeloid leukemia (map05221)

Diseases:
  Familial advanced sleep phase syndrome (H00688)

Functional classification:
  KEGG Orthology (KO) > Brite Hierarchies > Protein families: genetic information processing > DNA repair and recombination proteins
  DNA repair and recombination proteins > Eukaryotic type > Check point factors > Other check point factors

This ortholog is period circadian protein 2.
KEGG ortholog K02633
Symbol: PER2

Genes in model organisms:
  Homo sapiens (human): PER2
  Mus musculus (house mouse): Per2
  Drosophila melanogaster (fruit fly): per
  Rattus norvegicus (rat): Per2
  Danio rerio (zebrafish): per2, per1b, per1a, per3

References:
  Toh KL et al. An hPer2 phosphorylation site mutation in familial advanced sleep phase syndrome. Science 291:1040-3 (2001) doi:10.1126/science.1057499
